EC 3.1.21.4: type II site-specific deoxyribonuclease (BRENDA) (part 5 of 5)
Reaction: endonucleolytic cleavage of DNA to give specific double-stranded fragments with terminal 5'-phosphates

Lundin, S.; Jemt, A.; Terje-Hegge, F.; Foam, N.; Pettersson, E.; Kaeller, M.; Wirta, V.; Lexow, P.; Lundeberg, J. Endonuclease specificity and sequence dependence of type IIS restriction enzymes (2015), PLoS ONE, 10, e0117059 .
Organisms: Acinetobacter calcoaceticus, Bacillus pumilus, Bacillus pumilus 2187a, Flavobacterium aquatile, Gluconobacter oxydans, Gluconobacter oxydans H-15T, Sphingobacterium multivorum, Sphingobacterium multivorum RFL21, Bacillus sp. R, Brevibacillus brevis, Escherichia coli, Escherichia coli P15, Escherichia coli RFL57, Lysinibacillus sphaericus, Methylophilus methylotrophus, Planomicrobium okeanokoites
Protein: E3VX85 [Acinetobacter calcoaceticus]; Q8KRW6 [Bacillus pumilus]; Q6UQ57 [Bacillus sp. R]; E5LGB4 [Brevibacillus brevis]; eco57IR (P25239), res (Q5ZND2) [Escherichia coli]; res (Q5ZND2) [Escherichia coli P15]; eco57IR (P25239) [Escherichia coli RFL57]; GC subgroup [Lysinibacillus sphaericus]; mmeIRM (B2MU09) [Methylophilus methylotrophus]; fokIR (P14870) [Planomicrobium okeanokoites]
Application: molecular biology (a straightforward, general and automatable model system for studying the activity of restriction endonucleases by using massively parallel sequencing is described, which should be highly applicable for future studies of large sets of restriction endonucleases and their activity) [Bacillus sp. R]; molecular biology (a straightforward, general and automatable model system for studying the activity of restriction endonucleases by using massively parallel sequencing is described, which should be highly applicable for the future studies of large sets of restriction endonucleases and their activity) [Lysinibacillus sphaericus, Bacillus pumilus, Gluconobacter oxydans, Flavobacterium aquatile, Sphingobacterium multivorum, Methylophilus methylotrophus, Acinetobacter calcoaceticus, Brevibacillus brevis, Planomicrobium okeanokoites, Escherichia coli]
Names used: AcuI [Acinetobacter calcoaceticus]; acuIRM [Acinetobacter calcoaceticus]; BbvI [Brevibacillus brevis]; bbvIR [Brevibacillus brevis]; BpmI [Bacillus pumilus]; bpmIR [Bacillus pumilus]; BpuEI [Bacillus pumilus]; BseRI [Bacillus sp. R]; BseRI endonuclease [Bacillus sp. R]; BsgI [Lysinibacillus sphaericus]; Eco57I [Escherichia coli]; eco57IR [Escherichia coli]; EcoP15I [Escherichia coli]; ecoP15Ires [Escherichia coli]; FauI [Flavobacterium aquatile]; FokI [Planomicrobium okeanokoites]; fokIR [Planomicrobium okeanokoites]; GsuI [Gluconobacter oxydans]; MmeI [Methylophilus methylotrophus]; mmeIRM [Methylophilus methylotrophus]; SmuI [Sphingobacterium multivorum]

Wu, H.N.; Nakura, Y.; Yoshimura, M.; Gaddi Tantengco, O.A.; Nomiyama, M.; Takayanagi, T.; Fujita, T.; Yasukawa, K.; Yanagihara, I. Type II restriction modification system in Ureaplasma parvum OMC-P162 strain (2018), PLoS ONE, 13, e0205328 .
Organisms: Ureaplasma parvum, Ureaplasma parvum OMC-P162
Protein: serovar 3 strain [Ureaplasma parvum, Ureaplasma parvum OMC-P162]
Substrates and products: pT7Blue plasmid + H2O -> ? (the enzyme partially digests the CATG site within the pT7Blue plasmid. The digestion efficiency of UpaP162 depends on the sequences around CATG motifs) [Ureaplasma parvum, Ureaplasma parvum OMC-P162]
Function: malfunction (treatment of pT7Blue plasmid with recombinant protein UPV229 completely blocks UpaP162 restriction enzyme activity) [Ureaplasma parvum]
Cloning: expression in Escherichia coli C43 (DE3) [Ureaplasma parvum]
Names used: UpaP162 [Ureaplasma parvum]; UPV_230 [Ureaplasma parvum]

Matsumura, I. Golden Gate assembly of BioBrick-compliant parts using Type II restriction endonucleases (2022), Biotechniques, 72, 185-193.
Organisms: Escherichia coli, Streptomyces spectabilis
Protein: ecoRIR (P00642) (isoform EcoRI) [Escherichia coli]; speI (A8WEY4) (isoform SpeI) [Streptomyces spectabilis]
Application: molecular biology (DNA recombination methods employ commerciually available DNA methyltransferase expression vectors, that protect selected sites on different plasmids from particular Type II restriction endonucleases. One methods employs 4 restriction endonuclease and 2 methyltransferases in a discontinuous DNA assembly and produces more desired recombinant plasmids and produces fewer undesired recombination products as conventional subcloning. The 5 restriction endonucleases/methyltransferases continuous DNA assembly is approximately as efficient and specific as conventional Golden Gate assembly, even though in vivo methylation of one plasmid is incomplete) [Escherichia coli]; molecular biology (DNA recombination methods employ commercially available DNA methyltransferase expression vectors, that protect selected sites on different plasmids from particular Type II restriction endonucleases. One method employs 4 restriction endonuclease and 2 methyltransferases in a discontinuous DNA assembly and produces more desired recombinant plasmids and produces fewer undesired recombination products as conventional subcloning. The 5 restriction endonucleases/methyltransferases continuous DNA assembly is approximately as efficient and specific as conventional Golden Gate assembly, even though in vivo methylation of one plasmid is incomplete) [Streptomyces spectabilis]

Wilkowska, K.; Mruk, I.; Furmanek-Blaszk, B.; Sektas, M. Low-level expression of the type II restriction-modification system confers potent bacteriophage resistance in Escherichia coli (2020), DNA Res., 27, dsaa003.
Organisms: Escherichia coli
Protein: ecoRIR (P00642)
Function: metabolism (the balance between DNA methylation and cleavage of the type II restriction-modification system may be severely affected by transcriptional signals coming from outside the restriction-modification operon. By modulating the activity of the promoter, a broad range of restriction phenotypes for the EcoRI R-M system can be obtained that differ by up to 4 orders of magnitude in biological assays)
Expression: a high expression level of the restriction-modification system results in loss of cell viability. High expression levels of the restriction-modification proteins are associated with reduced restriction of invading bacteriophage DNA
Names used: EcoRI; ecoRIR

Jo, H.; Beon, J.; Oh, S.S. Selective RNA labeling by RNA-compatible type II restriction endonuclease and RNA-extending DNA polymerase (2022), Life (Basel), 12, 1674.
Organisms: Trichormus variabilis, Trichormus variabilis UW
Protein: E5LGA4 (E5LGA4: isoform AvrII) [Trichormus variabilis]; E5LGA4 (isoform AvrII) [Trichormus variabilis UW]
Application: molecular biology (direct labeling of target RNAs using two consecutive steps of RNA cleavage and enzymatic modification by the combinatorial use of RNA-compatible endonucleases and RNA-extending polymerases for sequence-specific RNA cleavage and subsequent RNA functionalization. The recognition site in the RNA-DNA heteroduplexesis precisely cut with high efficiency. The 3' ends of the cleaved RNAs are selectively and effectively modified by Therminator DNA polymerase, which template-dependently extends the RNA primers with a variety of modified nucleotides) [Trichormus variabilis]
Names used: AvaII [Trichormus variabilis]; AvrII [Trichormus variabilis]

Marillonnet, S.; Werner, S. Assembly of complex pathways using type IIs restriction enzymes (2019), Methods Mol. Biol., 1927, 93-109.
Organisms: Geobacillus stearothermophilus
Protein: bsmBIR (Q69B20), bsaIR (Q6SPF4) (bsmBIR (Q69B20): isoform BsmBI; bsaIR (Q6SPF4): isoform BsaI)
Application: molecular biology (protocol to quickly assemble multigene constructs using a series of simple one-pot assembly steps starting from libraries of cloned and sequenced parts. Basic parts consist of a DNA fragment of interest flanked by two BsaI restriction sites in opposite orientations cloned in a conventional cloning vector with a spectinomycin resistance cassette); molecular biology (protocol to quickly assemble multigene constructs using a series of simple one-pot assembly steps starting from libraries of cloned and sequenced parts)
Names used: BsaI; BsmBI

Tasnim, M.; Selph, T.J.; Olcott, J.; Hill, J.T. The type IIS restriction enzyme MmeI can cut across a double-strand break (2023), Mol. Biol. Rep., 50, 5495-5499.
Organisms: Methylophilus methylotrophus
Protein: mmeIRM (B2MU09)
Substrates and products: MmeI recognizes an asymmetric sequence TCCRAC and cuts 20 bp downstream; MmeI can cut across a double-strand break. MMeI shows78.5% digestion with a 2-base overhang, 96.6% with a 3-base overhang, and 90.6% with two sites on the same DNA molecule. A DNA molecule containing a 1-base overhang shows minimal digestion, and blunt-ended oligos with no complementary overhang produce no digestion at all
Names used: MmeI

Zhang, Y.; Takaki, Y.; Yoshida-Takashima, Y.; Hiraoka, S.; Kurosawa, K.; Nunoura, T.; Takai, K. A sequential one-pot approach for rapid and convenient characterization of putative restriction-modification systems (2023), MSystems, 8, e0081723.
Organisms: Nitratiruptor phage NrS-3
Protein: A0A7R7A8H4
Substrates and products: DNA containing AGATCC + H2O -> ?; DNA containing GGATCT + H2O -> ?
Function: physiological function (REase R.Nph3I constitutes an active restriction-modification system with the adjacent putative MTase NRS3_07 and is sensitive to 6-methyl-adenosine DNA methylation)
Application: analysis (sequential 1-day and one-pot workflow covering in vitro protein synthesis and enzymatic assays to confirm the exact function of putative restriction-modification systems. Fluorogenic molecular beacon probes containing all the probable recognition sequences, are designed and used for the fluorogenicenzyme assay)
Names used: NRS3_08; R.Nph3I

Kennedy, M.A.; Hosford, C.J.; Azumaya, C.M.; Luyten, Y.A.; Chen, M.; Morgan, R.D.; Stoddard, B.L. Structures, activity and mechanism of the type IIS restriction endonuclease PaqCI (2023), Nucleic Acids Res., 51, 4467-4487.
Organisms: Kinneretia aquatilis
Protein: A0A2N8KYF9
Substrates and products: lamda phage DNA + H2O -> ?
Function: metabolism (enzyme shows a random, sequential mechanism in which one double-stranded DNA at a time is cleaved within a fully-formed reaction synapse containing multiple bound DNA target sites)
Crystal structure: the DNA-free apo-enzyme forms a compact enzyme tetramer in the crystal. Four target recognition domains and four endonuclease domains form a starburst-like structure. The complex with a 50 bp double-stranded DNA construct shows all four target recognition domains within the tetramer are individually engaged with four corresponding double-stranded DNA duplexes
Names used: PaqCI

Bulavaite, A.; Dalgediene, I.; Michailoviene, V.; Pleckaityte, M. Type II restriction-modification system from Gardnerella vaginalis ATCC 14018 (2020), Pathogens, 9, 703.
Organisms: Gardnerella vaginalis, Gardnerella vaginalis ATCC 14019
Substrates and products: calf thymus DNA + H2O -> ? [Gardnerella vaginalis, Gardnerella vaginalis ATCC 14019]; Escherichia coli LMG194 DNA + H2O -> ? [Gardnerella vaginalis, Gardnerella vaginalis ATCC 14019]; HCT-116 DNA + H2O -> ? [Gardnerella vaginalis, Gardnerella vaginalis ATCC 14019]; pBR322 DNA + H2O -> ? [Gardnerella vaginalis, Gardnerella vaginalis ATCC 14019]; pUC57 DNA + H2O -> ? [Gardnerella vaginalis, Gardnerella vaginalis ATCC 14019]
Variants: a truncated protein comprising the first 259 amino acids of the wild-typedisplays wild-type specificity [Gardnerella vaginalis]
Subunits: x * 38000, SDS-PAGE, mutant W129R including His-tag [Gardnerella vaginalis]
Cloning: expression in Escherichia coli [Gardnerella vaginalis]
Names used: gva14018IR (locus name) [Gardnerella vaginalis]; R.Gva14018I [Gardnerella vaginalis]

Zhang, Y.; Nunoura, T.; Nishiura, D.; Hirai, M.; Shimamura, s.; Kurosawa, K.; Ishiwata, C.; Deguchi, S. A single-molecule counting approach for convenient and ultrasensitive measurement of restriction digest efficiencies (2020), PLoS One, 15, e0244464.
Organisms: Acetobacter aceti, Acidithiobacillus ferrooxidans, Bacillus amyloliquefaciens, Bergeriella denitrificans, Brevibacillus brevis, Lysinibacillus sphaericus, Neisseria oralis, Priestia megaterium, Priestia megaterium S2, Xanthomonas campestris pv. badrii, Geobacillus stearothermophilus, Geobacillus stearothermophilus GR75, Gordonia rubripertincta, Haemophilus parainfluenzae, Pseudomonas fluorescens, Xanthomonas campestris
Protein: Q8KWF1, Q1PGP7, bstEIIR (E5Q8U2) [Geobacillus stearothermophilus]; Q1PGP7 [Geobacillus stearothermophilus GR75]; O85489 [Gordonia rubripertincta]; hpaIR (P29537) [Haemophilus parainfluenzae]; F1KM53 [Pseudomonas fluorescens]; G3JXC4 [Xanthomonas campestris]
Substrates and products: linear mNeonGreen DNA + H2O -> ? [Haemophilus parainfluenzae, Brevibacillus brevis, Lysinibacillus sphaericus, Acidithiobacillus ferrooxidans, Geobacillus stearothermophilus, Acetobacter aceti, Xanthomonas campestris pv. badrii, Bergeriella denitrificans, Neisseria oralis, Priestia megaterium, Bacillus amyloliquefaciens, Xanthomonas campestris, Pseudomonas fluorescens, Gordonia rubripertincta, Geobacillus stearothermophilus GR75, Priestia megaterium S2]; HpaI displays 95.84% digest efficiency by digitial counting and a digest efficiency of 99.4% by Bioanalyzer analysis [Haemophilus parainfluenzae]; BbsI displays 87.35% digest efficiency by digitial counting and a digest efficiency of 91.1% by Bioanalyzer analysis [Brevibacillus brevis]; BsgI displays 94.74% digest efficiency by digitial counting and a digest efficiency of 99.3% by Bioanalyzer analysis [Lysinibacillus sphaericus]; AfeI displays 95.18% digest efficiency by digitial counting [Acidithiobacillus ferrooxidans]; BstXI displays 77.76% digest efficiency by digitial counting and a digest efficiency of 61.5% by Bioanalyzer analysis [Geobacillus stearothermophilus]; StuI displays 93.8% digest efficiency by digitial counting and a digest efficiency of 98.5% by Bioanalyzer analysis [Acetobacter aceti]; BsrGI displays 93.78% digest efficiency by digitial counting and a digest efficiency of 97.7% by Bioanalyzer analysis [Geobacillus stearothermophilus, Geobacillus stearothermophilus GR75]; XbaI displays 99.25% digest efficiency by digitial counting [Xanthomonas campestris pv. badrii]; NdeI displays 67.12% digest efficiency by digitial counting and a digest efficiency of 59.9% by Bioanalyzer analysis [Bergeriella denitrificans]; NheI displays 96.06% digest efficiency by digitial counting and a digest efficiency of 96.3% by Bioanalyzer analysis [Neisseria oralis]; BmtI displays 73.23% digest efficiency by digitial counting and a digest efficiency of 72.8% by Bioanalyzer analysis [Priestia megaterium, Priestia megaterium S2]; BamHI displays 98.53% digest efficiency by digitial counting and a digest efficiency of 98.1% by Bioanalyzer analysis [Bacillus amyloliquefaciens]; XcmI displays 98.05% digest efficiency by digitial counting [Xanthomonas campestris]; PflMI displays 96.03% digest efficiency by digitial counting [Pseudomonas fluorescens]; BstEII displays 97.72% digest efficiency by digitial counting and a digest efficiency of 99.2% by Bioanalyzer analysis [Geobacillus stearothermophilus]; NcoI displays 94.42% digest efficiency by digitial counting [Gordonia rubripertincta]; mScarlet DNA + H2O -> ? [Haemophilus parainfluenzae, Brevibacillus brevis, Lysinibacillus sphaericus, Acidithiobacillus ferrooxidans, Geobacillus stearothermophilus, Acetobacter aceti, Xanthomonas campestris pv. badrii, Bergeriella denitrificans, Neisseria oralis, Priestia megaterium, Bacillus amyloliquefaciens, Xanthomonas campestris, Pseudomonas fluorescens, Gordonia rubripertincta, Geobacillus stearothermophilus GR75, Priestia megaterium S2]; mTurquoise2 DNA + H2O -> ? [Haemophilus parainfluenzae, Brevibacillus brevis, Lysinibacillus sphaericus, Acidithiobacillus ferrooxidans, Geobacillus stearothermophilus, Acetobacter aceti, Xanthomonas campestris pv. badrii, Bergeriella denitrificans, Neisseria oralis, Priestia megaterium, Bacillus amyloliquefaciens, Xanthomonas campestris, Pseudomonas fluorescens, Gordonia rubripertincta, Geobacillus stearothermophilus GR75, Priestia megaterium S2]
KM: 0.000027 mM for linear mNeonGreen DNA (37°C, pH not specified in the publication) [Bergeriella denitrificans]
kcat: 0.0037 s-1 for linear mNeonGreen DNA (37°C, pH not specified in the publication) [Bergeriella denitrificans]
Function: metabolism (measurement of restriction digest efficiency using digital cell-free protein synthesis. The quantitative measurements reveal a considerable variation in the digest efficiency among restriction endonucleases, from less than 70% to more than 99%. None of them shows truly complete digestion within reasonably long periods of reaction time) [Haemophilus parainfluenzae, Brevibacillus brevis, Lysinibacillus sphaericus, Acidithiobacillus ferrooxidans, Geobacillus stearothermophilus, Acetobacter aceti, Xanthomonas campestris pv. badrii, Bergeriella denitrificans, Neisseria oralis, Priestia megaterium, Bacillus amyloliquefaciens, Xanthomonas campestris, Pseudomonas fluorescens, Gordonia rubripertincta]
Application: analysis (measurement of restriction digest efficiency using digital cell-free protein synthesis, which enables a sensitive trace analysis of undigested DNA at the single-molecule level in a PCR-free manner. The quantitative measurements reveal a considerable variation in the digest efficiency among restriction endonucleases, from less than 70% to more than 99%. None of them shows truly complete digestion within reasonably long periods of reaction time) [Haemophilus parainfluenzae, Brevibacillus brevis, Lysinibacillus sphaericus, Acidithiobacillus ferrooxidans, Geobacillus stearothermophilus, Acetobacter aceti, Xanthomonas campestris pv. badrii, Bergeriella denitrificans, Neisseria oralis, Priestia megaterium, Bacillus amyloliquefaciens, Xanthomonas campestris, Pseudomonas fluorescens, Gordonia rubripertincta]
Names used: AfeI [Acidithiobacillus ferrooxidans]; BamHI [Bacillus amyloliquefaciens]; BbsI [Brevibacillus brevis]; BmtI [Priestia megaterium]; BsgI [Lysinibacillus sphaericus]; BsrGI [Geobacillus stearothermophilus]; BstEII [Geobacillus stearothermophilus]; BstXI [Geobacillus stearothermophilus]; HpaI [Haemophilus parainfluenzae]; NcoI [Gordonia rubripertincta]; NdeI [Bergeriella denitrificans]; NheI [Neisseria oralis]; PflMI [Pseudomonas fluorescens]; StuI [Acetobacter aceti]; XbaI [Xanthomonas campestris pv. badrii]; XcmI [Xanthomonas campestris]